Complex: CRL3 E3 ubiquitin ligase complex, KLHL15 variant
Organism: Homo sapiens
Complex Portal accession: CPX-8097
Also called: CRL3-KLHL15 complex; BCR E3 ubiquitin ligase complex, KLHL15 variant
Assembly: Heterohexamer

E3 ubiquitin ligase which catalyzes the transfer of ubiquitin from an E2 enzyme to a substrate bound to a substrate receptor by promoting the formation of an isopeptide bond between the Ub carboxy-terminus and specific lysine side chains on the substrate. RL3-KLHL15 target proteins include the neuronal microtubule-associated proteins doublecortin (O43602), DCLK1 (O15075) and DCLK2 (Q8N568)suggesting a role for this complex in the development of the nervous system.

Properties: The cullin protein (CUL3) acts as an assembly factor that provides a scaffold for assembly of a RING box-domain protein (RBX1) and a BTB (Bric-a-brac, Tramtrack, and Broad) domain-containing proteins as substrate receptor. The BTB adaptor domain dimerizes and recruits two CUL3 subunits into the CRL3 complex via an 8 amino acid N-terminal extension sequence of CUL3 which enables binding to the 3-box, a two-helix extension of the BTB domain, in a hydrophobic groove centrally located between the BTB and BACK domains of the adaptor. The BTB-containing proteins typically host a second protein-protein interaction domain, so that a single subunit functions as both adaptor and substrate-recognition module.

Gene Ontology: Cul3-RING ubiquitin ligase complex (GO:0031463); ubiquitin protein ligase activity (GO:0061630); proteasome-mediated ubiquitin-dependent protein catabolic process (GO:0043161); ubiquitin binding (GO:0043130)

Components:
RBX1 (E3 ubiquitin-protein ligase RBX1, UniProt P62877), 2 copies
CUL3 (Cullin-3, UniProt Q13618), 2 copies
KLHL15 (Kelch-like protein 15, UniProt Q96M94), 2 copies

EC: 2.3.2.32
Reactome: R-HSA-976101
Evidence: biological system reconstruction evidence based on inference from background scientific knowledge used in manual assertion (ECO:0005547)
References: PMID 33199366, PMID 35580799, PMID 24959344, PMID 29249570